A mathematical model (Schizosaccharomyces pombe 972h-)

Compartments: default (size 1) GO:0005623

Species
- Vdc18: symbol s130; initial 0; UniProt P41411 cdc18
- Cdc13p-Rum1: symbol s137; initial 0; UniProt P40380 rum1; UniProt P10815 cdc13
- Cig2-Rum1: symbol s149; initial 0; UniProt P40380 rum1; UniProt P36630 cig2
- Cig2p-Rum1: symbol s153; initial 0; UniProt P36630 cig2; UniProt P40380 rum1
- UDNA: symbol s157; initial 0; fixed; CHEBI:16991
- Cdc13-Rum1: symbol s161; initial 0; UniProt P10815 cdc13; UniProt P40380 rum1
- Rum1: symbol s166; initial 0; UniProt P40380 rum1
- Vdrum: symbol s4; initial 0; fixed; UniProt P40380 rum1
- sa4_degraded: symbol s46; initial 0; fixed
- Srw1: symbol s47; initial 0; UniProt O13286 srw1
- Slp1A: symbol s48; initial 0; UniProt P78972 slp1
- Puc1: symbol s49; initial 0; UniProt P25009 puc1
- IE: symbol s50; initial 0
- iIE: symbol s51; initial 0; fixed
- rum1+: symbol s52; initial 0; fixed; UniProt P40380 rum1
- cig2+: symbol s55; initial 0; fixed; UniProt P36630 cig2
- Cdc13: symbol s56; initial 0; UniProt P10815 cdc13
- cdc13+: symbol s57; initial 0; fixed; UniProt P10815 cdc13
- pCdc13: symbol s60; initial 0; KEGG C00562; UniProt P10815 cdc13
- sa161_degraded: symbol s61; initial 0; fixed
- Cig2p: symbol s63; initial 0; KEGG C00562; UniProt P36630 cig2
- Pyp3: symbol s64; initial 0; UniProt P32587 pyp3
- iSrw1: symbol s65; initial 0; fixed; UniProt O13286 srw1
- iSlp1: symbol s66; initial 0; fixed; UniProt P78972 slp1
- Cig2: symbol s67; initial 0; UniProt P36630 cig2
- iCdc10: symbol s70; initial 0; fixed; UniProt P01129 cdc10
- Cdc10: symbol s71; initial 0; UniProt P01129 cdc10
- Mik1: symbol s72; initial 0; UniProt P30290 mik1
- mik1+: symbol s73; initial 0; fixed; UniProt P30290 mik1
- sa347_degraded: symbol s74; initial 0; fixed
- Cig1: symbol s75; initial 0; UniProt P24865 cig1
- cig1+: symbol s76; initial 0; fixed; UniProt P24865 cig1
- sa353_degraded: symbol s77; initial 0; fixed
- Clp1+: symbol s78; initial 0; fixed; UniProt Q10299 clp1
- iWee1: symbol s79; initial 0; fixed; UniProt P07527 wee1
- Wee1: symbol s80; initial 0; UniProt P07527 wee1
- Clp1: symbol s81; initial 0; UniProt Q10299 clp1
- iCdc25: symbol s82; initial 0; fixed; UniProt P06652 cdc25
- Cdc25: symbol s83; initial 0; UniProt P06652 cdc25
- Cdc18T: symbol s84; initial 0; UniProt P41411 cdc18
- cdc18+: symbol s85; initial 0; fixed; UniProt P41411 cdc18
- sa386_degraded: symbol s88; initial 0; fixed
- preRC: symbol s89; initial 0; fixed; GO:0005656
- Vdcyc: symbol s9; initial 0; fixed; UniProt P25009 puc1
- postRC: symbol s90; initial 0; GO:0000808
- repldna: symbol s91; initial 0; CHEBI:16991
- irepldna: symbol s92; initial 0; fixed; CHEBI:16991
- sa370_degraded: symbol s93; initial 0; fixed
- sa44_degraded: symbol s94; initial 0; fixed

Reactions
1. Cdc13_Synthesis (production): cdc13+ => Cdc13
   rate = kscyc
2. Trim_Dissociation_Rum1degradation (dissociation): Cdc13p-Rum1 => sa161_degraded + pCdc13
   modifier: Vdrum
   rate = Vdrum * s137
3. re15 (dissociation): Cdc13-Rum1 => sa4_degraded + Rum1
   modifier: Vdcyc
   rate = Vdcyc * s161
4. Trim_Dissociation_Rum1degradation (dissociation): Cdc13-Rum1 => sa161_degraded + Cdc13
   modifier: Vdrum
   rate = Vdrum * s161
5. re17 (dissociation): Cdc13p-Rum1 => sa4_degraded + Rum1
   modifier: Vdcyc
   rate = Vdcyc * s137
6. Cdc13_Dephosphorylation (dephosphorylation): Cdc13p-Rum1 => Cdc13-Rum1
   modifiers: Cdc25 (raises the rate), Pyp3
   rate = (kpyp2 + k25) * s137
7. Cdc13_Synthesis (production): cig2+ => Cig2
   modifier: Cdc10 (raises the rate)
   rate = kscig * Cdc10T + kscig_dash * s71
8. Cdc13_Phosphorylation (phosphorylation): Cig2 => Cig2p
   modifier: Mik1 (raises the rate)
   rate = kmik_dash2 * s72 * s67
9. Cdc13_Dephosphorylation (dephosphorylation): Cig2p => Cig2
   modifiers: UDNA, Cdc25 (raises the rate), Pyp3
   rate = k25 * k255 * s63 + kpyp * s63 / (1 + beta * UDNA)
10. Rum1+Cdc13_association (protein complex formation): Cig2 + Rum1 <=> Cig2-Rum1
   rate = lcp * s67 * s166 - lcm * s149
11. re23 (dissociation): Cig2-Rum1 => sa44_degraded + Rum1
   modifier: Slp1A (raises the rate)
   rate = (kdcig + kdcig_dash * s48) * s149
12. Rum1+Cdc13_association (protein complex formation): Cig2p + Rum1 <=> Cig2p-Rum1
   rate = lcp * s63 * s166 - lcm * s153
13. re25 (dissociation): Cig2p-Rum1 => sa44_degraded + Rum1
   modifier: Slp1A (raises the rate)
   rate = (kdcig + kdcig_dash * s48) * s153
14. Cdc13_Dephosphorylation (dephosphorylation): Cig2p-Rum1 => Cig2-Rum1
   modifiers: Cdc25 (raises the rate), Pyp3
   rate = k25 * k255 * s153 + kpyp * s153 / (1 + beta * UDNA)
15. re28 (degradation): Cig2 => sa44_degraded
   modifier: Slp1A (raises the rate)
   rate = (kdcig + kdcig_dash * s48) * s67
16. re29 (dissociation): Cig2p-Rum1 => Cig2p
   modifier: Vdrum
   rate = Vdrum * s153
17. re3: iSrw1 => Srw1
   modifier: Slp1A (raises the rate)
   rate = (kasrw + kasrw_dash * s48) * (Srw1T - s47) / (Jasrw + Srw1T - s47)
18. re30 (dissociation): Cig2-Rum1 => sa161_degraded + Cig2
   modifier: Vdrum
   rate = Vdrum * s149
19. re31 (degradation): Cig2p => sa44_degraded
   modifier: Slp1A (raises the rate)
   rate = (kdcig + kdcig_dash * s48) * s63
20. re32: Cdc10 => iCdc10
   modifier: Cig2 (raises the rate)
   rate = (kic10 + kic10_dash * s67) * s71 / (Jic10 + s71)
21. re33: iCdc10 => Cdc10
   rate = kac10 * (Cdc10T - s71) / (Jac10 + Cdc10T - s71)
22. re34: mik1+ => Mik1
   modifier: Cdc10 (raises the rate)
   rate = Vamik * Cdc10T + Vamik_dash * s71
23. re35 (degradation): Mik1 => sa347_degraded
   modifiers: pCdc13 (raises the rate), Cdc13 (raises the rate), Cig2 (raises the rate)
   rate = (Vimik + Vimik_dash * s67 + Vimik_dash2 * s56 + Vimik_dash3 * s60) * s72
24. re36: cig1+ => Cig1
   rate = ksci1
25. re37 (degradation): Cig1 => sa353_degraded
   modifiers: Srw1 (raises the rate), Slp1A (raises the rate)
   rate = (kdci1 + kdci1_dash * s48 + kdci1_dash2 * s47) * s75
26. re38: Clp1+ => Clp1
   modifier: Slp1A (raises the rate)
   rate = ksflp + ksflp_dash * s48
27. re39: iWee1 => Wee1
   modifier: Clp1 (raises the rate)
   rate = (Vawee_dash + Vawee_dash2 * s81) * (Wee1T - s80) / (Jawee + Wee1T - s80)
28. re4: Srw1 => iSrw1
   modifiers: Cig2 (raises the rate), Cig1 (raises the rate), Puc1, Cdc13 (raises the rate)
   rate = (kisrw + kisrw_dash * s67 + kisrw_dash2 * s56 + kisrw_dash3 * Puc1 + kisrw_dash4 * s75) * s47 / (Jisrw + s47)
29. re40: Wee1 => iWee1
   modifier: Cdc13 (raises the rate)
   rate = (Viwee_dash + Viwee_dash2 * s56) * s80 / (Jiwee + s80)
30. re41 (degradation): pCdc13 => sa4_degraded
   modifier: Vdcyc
   rate = Vdcyc * s60
31. re42 (degradation): Cdc13 => sa4_degraded
   modifier: Vdcyc
   rate = Vdcyc * s56
32. re43 (phosphorylation): Cdc13-Rum1 => Cdc13p-Rum1
   modifiers: Mik1 (raises the rate), Wee1 (raises the rate)
   rate = (kmik_dash * s72 + kwee) * s161
33. re44 (phosphorylation): Cig2-Rum1 => Cig2p-Rum1
   modifier: Mik1 (raises the rate)
   rate = kmik_dash2 * s72 * s149
34. re45: iCdc25 => Cdc25
   modifier: Cdc13 (raises the rate)
   rate = Va25_dash2 * s56 * (Cdc25T - s83) / (Ja25 + Cdc25T - s83)
35. re46: Cdc25 => iCdc25
   modifiers: UDNA, Clp1 (raises the rate)
   rate = (Vi25_dash + Vi25_dash2 * s81 + Vi25 * UDNA) * s83 / (Ji25 + s83)
36. re47: cdc18+ => Cdc18T
   modifier: Cdc10 (raises the rate)
   rate = ksc18 * (Cdc10T - s71 + s71) + ksc18_dash * s71
37. re48 (degradation): Cdc18T => sa386_degraded
   modifier: Vdc18
   rate = Vdc18 * s84
38. re5: iIE => IE
   modifiers: Cdc13 (raises the rate), Cig1 (raises the rate)
   rate = (kaie * s56 + kaie_dash * s75) * (1 - s50) / (Jaie + 1 - s50)
39. re53 (degradation): Clp1 => sa370_degraded
   rate = kdflp * s81
40. re54 (protein complex formation): Rum1 + Cdc13 <=> Cdc13-Rum1
   rate = lp * s56 * s166 - lm * s161
41. re56 (dephosphorylation): pCdc13 => Cdc13
   modifiers: Pyp3, Cdc25 (raises the rate)
   rate = (kpyp2 + k25) * s60
42. re57 (phosphorylation): Cdc13 => pCdc13
   modifiers: Mik1 (raises the rate), Wee1 (raises the rate)
   rate = (kmik_dash * s72 + kwee) * s56
43. re58 (protein complex formation): pCdc13 + Rum1 <=> Cdc13p-Rum1
   rate = lp * s60 * s166 - lm * s137
44. re6: IE => iIE
   rate = kiie * s50 / (Jiie + s50)
45. re60 (degradation): Rum1 => sa161_degraded
   modifier: Vdrum
   rate = Vdrum * s166
46. re62: rum1+ => Rum1
   rate = ksrum
47. re66: preRC => postRC
   modifiers: Cig2p, Cdc13, Cig2
   rate = (kini_dash * s56 + kini_dash2 * s67 + kini_dash3 * s63) * preRC
48. re67: repldna => irepldna
   modifiers: Cig2p, Cdc13 (lowers the rate), Cig2 (lowers the rate)
   rate = kori / (1 + ((kipre * s56 + kipre_dash * s67) / Jipre)^n) * s91
49. re68: postRC => repldna
   rate = krepl * s90
50. re7: iSlp1 => Slp1A
   modifier: IE (raises the rate)
   rate = kaslp * s50 * (Slp1T - s48) / (Jaslp + Slp1T - s48)
51. re8: Slp1A => iSlp1
   rate = kislp * s48 / (Jislp + s48)

Rules and equations
- UDNA = Rad3 * (k * s84 + k_dash * s90 * Cdc18 / ((ko18r + Vdc18) / ko18 + Cdc18))
- Cdc18 = s84 - chrom
- preRC = (oriT - s90 - s91) * Cdc18 / ((ko18r + Vdc18) / ko18 + Cdc18)
- chrom = 2 * oriT * s84 / (BB + sqrt(BB^2 - 4 * oriT * s84))
- k25 = k25_dash * Cdc25T + (k25_dash2 - k25_dash) * s83
- Vdc18 = kdc18 + kdc18c13 * s56 + kdc18cig * s67 + kdc18cig_dash * s63
- Vdcyc = kdcyc + kdcycsrw * s47 + kdcycsrw_dash * Srw1T + kdcycslp * s48 + kdcycslp_dash * Slp1T
- Vdrum = kdrum + kdrumpuc * Puc1 + kdrumci1 * s75 + kdrumcig * s67 + kdrumcig_dash * s63 + kdrumc13 * s56 + kdrumc13_dash * s60
- kwee = kwee_dash * Wee1T + (kwee_dash2 - kwee_dash) * s80
- BB = oriT + s84 + (ko18r + Vdc18) / ko18

Parameters
Cdc10T = 1; Cdc25T = 1; Ja25 = 0.03; Jac10 = 0.01; Jaie = 0.01; Jaslp = 0.01; Jasrw = 0.01; Jawee = 0.04; Ji25 = 0.03; Jic10 = 0.01; Jiie = 0.01; Jipre = 0.01
Jislp = 0.01; Jisrw = 0.01; Jiwee = 0.03; Puc1 = 1; Rad3 = 1; Slp1T = 1; Srw1T = 1; Va25_dash2 (Va25'') = 1; Vamik = 0.25; Vamik_dash (Vamik') = 0.75; Vawee_dash (Vawee') = 0.24; Vawee_dash2 (Vawee'') = 1
Vi25 = 0.3; Vi25_dash (Vi25') = 0.24; Vi25_dash2 (Vi25'') = 1; Vimik = 0.75; Vimik_dash (Vimik') = 10; Vimik_dash2 (Vimik'') = 10; Vimik_dash3 (Vimik''') = 0.25; Viwee_dash (Viwee') = 0; Viwee_dash2 (Viwee'') = 1; Wee1T = 1; beta = 10; k = 0.1
k255 = 0.1; k25_dash (k25') = 0.01; k25_dash2 (k25'') = 1; k_dash (k') = 10; kac10 = 0.125; kaie = 0.0975; kaie_dash (kaie') = 0.05; kaslp = 1; kasrw = 1.25; kasrw_dash (kasrw') = 30; kdc18 = 0.001; kdc18c13 = 0.45
kdc18cig = 1; kdc18cig_dash (kdc18cig') = 0; kdci1 = 0.1; kdci1_dash (kdci1') = 5; kdci1_dash2 (kdci1'') = 0.2; kdcig = 0.02; kdcig_dash (kdcig') = 1; kdcyc = 0.018; kdcycslp = 1; kdcycslp_dash (kdcycslp') = 0.0003; kdcycsrw = 1; kdcycsrw_dash (kdcycsrw') = 0.0001
kdflp = 0.1; kdrum = 0.4; kdrumc13 = 50; kdrumc13_dash (kdrumc13') = 5; kdrumci1 = 1; kdrumcig = 15; kdrumcig_dash = 10; kdrumpuc = 0.1; kic10 = 0.01; kic10_dash (kic10') = 3; kiie = 0.04; kini_dash = 10
kini_dash2 (kini'') = 10; kini_dash3 (kini''') = 0; kipre = 1; kipre_dash (kipre') = 1; kislp = 0.2; kisrw = 1.5; kisrw_dash (kisrw') = 40; kisrw_dash2 (kisrw'') = 1; kisrw_dash3 (kisrw''') = 4; kisrw_dash4 (kisrw'''') = 4; kmik = 0; kmik_dash (kmik') = 0.01
kmik_dash2 (kmik'') = 4; ko18 = 100; ko18r = 1; kori = 125; kpyp = 0.6; kpyp2 = 0.01; krepl = 2; ksc18 = 0.005; ksc18_dash (ksc18') = 0.075; ksci1 = 0.0015; kscig = 0.002; kscig_dash (kscig') = 0.04
kscyc = 0.03; ksflp = 0.0015; ksflp_dash (ksflp') = 0.015; ksrum = 1; kwee_dash (kwee') = 0.01; kwee_dash2 (kwee'') = 0.5; lcm = 1; lcp = 3; lm = 100; lp = 500; n = 4; oriT = 1

This is moriya1 (SBML model, repository ICB-DCM/solverstudy).

Organism: Schizosaccharomyces pombe 972h-